N-(2-cyclohexyloxy-4-nitrophenyl)methanesulfonamide
Canis lupus familiaris, Comparative Toxicogenomics Database, MeSH C080955

N-(2-cyclohexyloxy-4-nitrophenyl)methanesulfonamide results in decreased expression of mRNA:
- PTGS2 (PMID 15198222)

N-(2-cyclohexyloxy-4-nitrophenyl)methanesulfonamide results in decreased expression of protein:
- PTGS2 (PMID 12857884)

N-(2-cyclohexyloxy-4-nitrophenyl)methanesulfonamide results in decreased localization of protein:
- RELA (PMID 12857884)
